Organism: Homo sapiens
Category: Metabolic

## Description
Metabolites of Tetracycline are predicted with biotransformer.

## Proteins
Cytochrome P450 3A4 (CYP3A4, P08684)

## Compounds and other labels in the diagram
Liver; Tetracycline

## References
PMID 35536252, PMID 11181494, PMID 3460094, PMID 3267210

Pathway: Tetracycline Predicted Metabolism Pathway (SMP0174560, PW176235)